Type: peptide

Targets:
CCR1 [CCR1] (agonist, full agonist; pKd 8.3; human; PMID 9115216)
CCR5 [CCR5] (agonist; human)

Ligand: [125I]CCL8 (human)